Pyridoxine 5'-phosphate biosynthesis in Chromohalobacter israelensis (strain ATCC BAA-138 / DSM 3043 / CIP 106854 / NCIMB 13768 / 1H11) (Chromohalobacter salexigens)

Class: Cofactor biosynthesis

Sub-pathway: pyridoxine 5'-phosphate from D-erythrose 4-phosphate
Step 2 of 5: Erythronate-4-phosphate dehydrogenase, gene pdxB (Csal_1346), UniProt Q1QXV7, EC 1.1.1.290
  4-phospho-D-erythronate + NAD(+) = (R)-3-hydroxy-2-oxo-4-phosphooxybutanoate + NADH + H(+) [RHEA:18829]
  Location: Cytoplasm
  Function: Catalyzes the oxidation of erythronate-4-phosphate to 3-hydroxy-2-oxo-4-phosphonooxybutanoate.
  Evidence for the pathway: by sequence model
